Lysine degradation in Papiliotrema laurentii
Subsystem of papla-GEM, a genome-scale metabolic model of Papiliotrema laurentii. It holds 18 reactions and 22 genes.

1. acetyl-CoA C-acetyltransferase, EC 2.3.1.9
   2 acetyl-CoA => acetoacetyl-CoA + CoA  (cytoplasm)
   Genes: PAPLA_00899 or PAPLA_01492 or PAPLA_01644

2. acetyl-CoA C-acetyltransferase, EC 2.3.1.9
   2 acetyl-CoA => acetoacetyl-CoA + CoA  (mitochondrion)
   Genes: PAPLA_00899 or PAPLA_01492 or PAPLA_01644

3. aldehyde dehydrogenase (acetylaldehyde, NAD), EC 1.2.1.5
   acetaldehyde + H2O + NAD => acetate + 2 H+ + NADH  (mitochondrion)
   Genes: PAPLA_00036 or PAPLA_01760 or PAPLA_02435 or PAPLA_03515 or PAPLA_04152 or PAPLA_04722 or PAPLA_05667

4. aldehyde dehydrogenase (acetylaldehyde, NADP), EC 1.2.1.5
   acetaldehyde + H2O + NADP(+) => acetate + 2 H+ + NADPH  (mitochondrion)
   Genes: PAPLA_00036 or PAPLA_01760 or PAPLA_02435 or PAPLA_03515 or PAPLA_04152 or PAPLA_04722 or PAPLA_05667

5. aldehyde dehydrogenase (indole-3-acetaldehyde, NAD), EC 1.2.1.5
   H2O + indol-3-ylacetaldehyde + NAD => 2 H+ + indole-3-acetate + NADH  (mitochondrion)
   Genes: PAPLA_00036 or PAPLA_01760 or PAPLA_02435 or PAPLA_03515 or PAPLA_04152 or PAPLA_04722 or PAPLA_05667

6. aldehyde dehydrogenase (indole-3-acetaldehyde, NADP), EC 1.2.1.5
   H2O + indol-3-ylacetaldehyde + NADP(+) => 2 H+ + indole-3-acetate + NADPH  (mitochondrion)
   Genes: PAPLA_00036 or PAPLA_01760 or PAPLA_02435 or PAPLA_03515 or PAPLA_04152 or PAPLA_04722 or PAPLA_05667

7. Aminobutyraldehyde dehydrogenase, EC 1.2.1.5
   4-aminobutanal + H2O + NAD => gamma-aminobutyrate + 2 H+ + NADH  (mitochondrion)
   Genes: PAPLA_00036 or PAPLA_01760 or PAPLA_02435 or PAPLA_03515 or PAPLA_04152 or PAPLA_04722 or PAPLA_05667

8. saccharopine dehydrogenase (NADP, L-glutamate forming), EC 1.5.1.10
   H+ + L-allysine + L-glutamate + NADPH => H2O + L-saccharopine + NADP(+)  (cytoplasm)
   Genes: PAPLA_00423 or PAPLA_04405

9. saccharopine dehydrogenase (NAD, L-lysine forming), EC 1.5.1.7
   H2O + L-saccharopine + NAD => 2-oxoglutarate + H+ + L-lysine + NADH  (cytoplasm)
   Genes: PAPLA_02935

10. aldehyde dehydrogenase (acetaldehyde, NADP), EC 1.2.1.4
   acetaldehyde + H2O + NADP(+) => acetate + 2 H+ + NADPH  (cytoplasm)
   Genes: PAPLA_01760 or PAPLA_02435 or PAPLA_03515 or PAPLA_04152 or PAPLA_04722 or PAPLA_05667

11. aldehyde dehydrogenase (indole-3-acetaldehyde, NADP), EC 1.2.1.4
   H2O + indol-3-ylacetaldehyde + NADP(+) => 2 H+ + indole-3-acetate + NADPH  (cytoplasm)
   Genes: PAPLA_01760 or PAPLA_02435 or PAPLA_03515 or PAPLA_04152 or PAPLA_04722 or PAPLA_05667

12. succinate-semialdehyde dehydrogenase (NADP), EC 1.2.1.16
   H2O + NADP(+) + succinic semialdehyde => 2 H+ + NADPH + succinate  (cytoplasm)
   Genes: PAPLA_00036 or PAPLA_01760 or PAPLA_02435 or PAPLA_04152 or PAPLA_04722 or PAPLA_05667

13. 2-oxoadipate dehydrogenase, EC 1.3.8.6
   2-oxoadipic acid + CoA + NAD => glutaryl-CoA + CO2 + NADH  (mitochondrion)
   Genes: PAPLA_04942
   Evidence: PMID 051946

14. crotonyl-CoA hydratase, EC 4.2.1.17
   crotonoyl-CoA + H2O <=> (S)-3-hydroxybutanoyl-CoA  (mitochondrion)
   Genes: PAPLA_04204 or PAPLA_04485
   Evidence: PMID 051946

15. (S)-3-Hydroxybutanoyl-CoA oxidoreductase, EC 1.1.1.35
   (S)-3-hydroxybutanoyl-CoA + NAD => acetoacetyl-CoA + H+ + NADH  (mitochondrion)
   Genes: PAPLA_06102 or PAPLA_06333
   Evidence: PMID 051946

16. glycine-cleavage complex (lipoamide), EC 1.2.4.2, 1.4.4.2, 1.8.1.4, 2.1.2.10, 2.3.1.61
   dihydrolipoamide + NAD => H+ + lipoamide + NADH  (mitochondrion)
   Genes: (PAPLA_03685 and PAPLA_02484 and PAPLA_01932) or PAPLA_03721 or (PAPLA_03685 and PAPLA_02484 and PAPLA_01932) or PAPLA_03721 or PAPLA_01932 or PAPLA_03721

17. oxoglutarate dehydrogenase (lipoamide), EC 1.2.4.2, 1.8.1.4, 2.3.1.61
   2-oxoglutarate + H+ + lipoamide => CO2 + S(8)-succinyldihydrolipoamide  (mitochondrion)
   Genes: (PAPLA_03685 and PAPLA_02484 and PAPLA_01932) or PAPLA_03721

18. oxoglutarate dehydrogenase (dihydrolipoamide S-succinyltransferase), EC 1.2.4.2, 1.8.1.4, 2.3.1.61
   CoA + S(8)-succinyldihydrolipoamide => dihydrolipoamide + succinyl-CoA  (mitochondrion)
   Genes: (PAPLA_03685 and PAPLA_02484 and PAPLA_01932) or PAPLA_03721

Genes: PAPLA_00899, PAPLA_01492, PAPLA_01644, PAPLA_01760, PAPLA_02435, PAPLA_03515, PAPLA_04152, PAPLA_04722, PAPLA_05667, PAPLA_00036, PAPLA_03685, PAPLA_02484, PAPLA_01932, PAPLA_03721, PAPLA_02935, PAPLA_00423, PAPLA_04405, PAPLA_04942, PAPLA_04204, PAPLA_04485, PAPLA_06102, PAPLA_06333